Pathway: selenocysteinyl-tRNA(Sec) biosynthesis
Organism: Arabidopsis thaliana (Mouse-ear cress)

Class: Aminoacyl-tRNA biosynthesis

Sub-pathway: L-seryl-tRNA(Sec) from L-serine and tRNA(Sec)
Step 1 of 1: Serine--tRNA ligase, chloroplastic/mitochondrial, gene OVA7 (At1g11870), UniProt Q8RWT8, EC 6.1.1.11
  tRNA(Ser) + L-serine + ATP = L-seryl-tRNA(Ser) + AMP + diphosphate + H(+) [RHEA:12292]
  tRNA(Sec) + L-serine + ATP = L-seryl-tRNA(Sec) + AMP + diphosphate + H(+) [RHEA:42580]
  Location: Plastid, chloroplast. Mitochondrion
